Protein ubiquitination in Cavia porcellus (Guinea pig)

Class: Protein modification

Member: S-phase kinase-associated protein 1, gene SKP1, UniProt P63209
  Regulation: In oocytes and preimplantation embryos, SCF ubiquitin ligase complexes are maintained inactive by cytoplasmic lattices.
  Location: Chromosome, centromere
  Function: Essential component of the SCF (SKP1-CUL1-F-box protein) ubiquitin ligase complex, which mediates the ubiquitination of proteins involved in cell cycle progression, signal transduction and transcription (By similarity). In the SCF complex, serves as an adapter that links the F-box protein to CUL1 (By similarity). The E3 ubiquitin-protein ligase activity is regulated by the COP9 signalosome (CSN), which restores the ligase to its inactive state and resets the ligase for substrate recognition by reversing the activating neddylation on the cullin (By similarity). The functional specificity of the SCF complex depends on the F-box protein as substrate recognition component (By similarity). SCF(BTRC) and SCF(FBXW11) direct ubiquitination of CTNNB1 and participate in Wnt signaling. SCF(FBXW11) directs ubiquitination of phosphorylated NFKBIA. SCF(BTRC) directs ubiquitination of NFKBIB, NFKBIE, ATF4, SMAD3, SMAD4, CDC25A, FBXO5, CEP68 and probably NFKB2. SCF(SKP2) directs ubiquitination of phosphorylated CDKN1B/p27kip and is involved in regulation of G1/S transition. SCF(SKP2) directs ubiquitination of ORC1, CDT1, RBL2, ELF4, CDKN1A, RAG2, FOXO1A, and probably MYC and TAL1. SCF(FBXW7) directs ubiquitination of cyclin E, NOTCH1 released notch intracellular domain (NICD), and probably PSEN1. SCF(FBXW2) directs ubiquitination of GCM1. SCF(FBXO32) directs ubiquitination of MYOD1. SCF(FBXO7) directs ubiquitination of BIRC2 and DLGAP5. SCF(FBXO33) directs ubiquitination of YBX1. SCF(FBXO11) directs ubiquitination of BCL6 and DTL but does not seem to direct ubiquitination of TP53. SCF(BTRC) mediates the ubiquitination of NFKBIA at 'Lys-21' and 'Lys-22'; the degradation frees the associated NFKB1-RELA dimer to translocate into the nucleus and to activate transcription. SCF(CCNF) directs ubiquitination of CCP110. SCF(FBXL3) and SCF(FBXL21) direct ubiquitination of CRY1 and CRY2. SCF(FBXO9) direct ubiquitination of TTI1 and TELO2 (By similarity). SCF(FBXO10) direct ubiquitination of BCL2. Core component of the Cul7-RING(FBXW8) ubiquitin ligase complex, which mediates the ubiquitination and subsequent proteasomal degradation of target proteins (By similarity). Also acts as a core component of the Cul1-RING(FBXL4) ubiquitin ligase complex, which mediates the ubiquitination and subsequent proteasomal degradation of BNIP3 and BNIP3L (By similarity). Cooperates with FBXO47 to promote centromere pairing and prevent premature chromosome desynapsis during meiotic prophase I (By similarity).
  Evidence for the pathway: by similarity
